# HAC1 regulon (part 1 of 2)

Organism: Candida parapsilosis CDC317
Source: YEASTRACT+
Targets: 2983 genes: 0 with DNA binding evidence, 2983 with expression evidence, 0 with both
Sign: positive means that the factor raises the gene's expression

RNA-seq - wt vs TF mutant (indirect evidence; PMID 30404939). Strain CLIB214. Condition: YPD + 5 mM DTT at 30oC. Genes positively regulated (17):
CPAR2_109050, CPAR2_200500, CPAR2_202650, CPAR2_203090, CPAR2_207990, HWP1, CPAR2_407270, CPAR2_600070, CPAR2_602410, CPAR2_603720, CPAR2_703220, CPAR2_800160, CPAR2_801940, CPAR2_806460, CPAR2_808060, CPAR2_808720, CPAR2_104520

RNA-seq analysis - WT vs TF Deletion (indirect evidence; PMID 30404939). Strain CLIB214. Condition: Grown overnight in YPD, inoculated in 60 ml YPD to an A600 of 0.2, and incubated at 30°C with shaking until A600 of 0.6 was reached. Fifteen milliliters of this culture was then supplemented with H2O and incubated for 1 h at 30°C. Transcription factor gene deletion. Genes negatively regulated (1062):
18S-rRNA, 5.8S-rRNA, ACB1, ADH, ALD5, AOX2, ARG1, ARG5,6, ARO2, CPA1, CPAR2_100070, CPAR2_100080, CPAR2_100090, CPAR2_100100, CPAR2_100220, CPAR2_100290, CPAR2_100420, CPAR2_100430, CPAR2_100440, CPAR2_100830, CPAR2_100850, CPAR2_100890, CPAR2_100930, CPAR2_101030, CPAR2_101180,
CPAR2_101260, CPAR2_101320, CPAR2_101330, CPAR2_101360, CPAR2_101400, CPAR2_101480, CPAR2_101490, CPAR2_101510, CPAR2_101670, CPAR2_101750, CPAR2_101790, CPAR2_101860, CPAR2_101870, CPAR2_101890, CPAR2_102120, CPAR2_102130, CPAR2_102200, CPAR2_102340, CPAR2_102370, CPAR2_102400, CPAR2_102450, CPAR2_102590, CPAR2_102600, SAP9, CPAR2_102620,
CPAR2_102650, CPAR2_102660, CPAR2_102670, CPAR2_102750, CPAR2_102760, CPAR2_102860, CPAR2_102920, CPAR2_102970, CPAR2_103130, CPAR2_103300, CPAR2_103320, CPAR2_103530, CPAR2_103610, CPAR2_103620, CPAR2_103650, CPAR2_103660, CPAR2_103730, CPAR2_104080, CPAR2_104150, CPAR2_104350, CPAR2_104360, CPAR2_104430, CPAR2_104510, CPAR2_104540, CPAR2_104560,
CPAR2_104620, CPAR2_104630, CPAR2_105090, CPAR2_105130, CPAR2_105330, CPAR2_105380, CPAR2_105480, CPAR2_105530, CPAR2_105540, CPAR2_105670, CPAR2_105690, CPAR2_105750, CPAR2_105760, CPAR2_105790, CPAR2_106070, CPAR2_106080, CPAR2_106100, CPAR2_106260, CPAR2_106450, CPAR2_106560, CPAR2_106580, CPAR2_106650, CPAR2_106900, CPAR2_106930, CPAR2_107030,
CPAR2_107140, CPAR2_107200, CPAR2_107230, CPAR2_107240, CPAR2_107250, CPAR2_107310, CPAR2_107350, CPAR2_107370, CPAR2_107450, CPAR2_107460, CPAR2_107500, CPAR2_107580, CPAR2_107690, CPAR2_107720, CPAR2_107990, CPAR2_108060, CPAR2_108210, CPAR2_108350, CPAR2_108430, CPAR2_108490, CPAR2_108610, CPAR2_108690, CPAR2_108800, CPAR2_108910, CPAR2_108915,
CPAR2_109210, CPAR2_109270, CPAR2_109280, CPAR2_109380, CPAR2_109400, CPAR2_109460, CPAR2_109500, CPAR2_109640, CPAR2_109860, CPAR2_109910, CPAR2_110090, CPAR2_110190, CPAR2_110200, CPAR2_110220, CPAR2_110400, CPAR2_110420, CPAR2_110430, CPAR2_200120, PGA1, CPAR2_200480, CPAR2_200520, CPAR2_200560, CPAR2_200570, CPAR2_200580, CPAR2_200590,
CPAR2_200610, CPAR2_200650, CPAR2_200820, CPAR2_200830, CPAR2_200850, CPAR2_200970, CPAR2_200980, CPAR2_201000, CPAR2_201010, CPAR2_201040, CPAR2_201190, CPAR2_201200, CPAR2_201240, CPAR2_201350, CPAR2_201370, CPAR2_201430, CPAR2_201440, CPAR2_201500, CPAR2_201550, CPAR2_201620, CPAR2_201690, CPAR2_201810, CPAR2_201910, CPAR2_201990, CPAR2_202000,
CPAR2_202090, CPAR2_202110, CPAR2_202490, CPAR2_202580, CPAR2_202610, CPAR2_202740, CPAR2_202870, CPAR2_202880, CPAR2_202920, CPAR2_202940, CPAR2_202950, CPAR2_203030, CPAR2_203050, CPAR2_203300, CPAR2_203350, CPAR2_203450, CPAR2_203580, CPAR2_203620, CPAR2_203700, CPAR2_203710, CPAR2_203770, CPAR2_203780, CPAR2_203880, CPAR2_203940, CPAR2_203980,
CPAR2_204040, CPAR2_204090, CPAR2_204100, CPAR2_204120, CPAR2_204290, CPAR2_204300, CPAR2_204340, CPAR2_204350, CPAR2_204430, CPAR2_204470, CPAR2_204550, CPAR2_204610, CPAR2_204750, CPAR2_204860, CPAR2_205020, CPAR2_205050, CPAR2_205070, CPAR2_205280, CPAR2_205290, CPAR2_205350, CPAR2_205380, CPAR2_205500, CPAR2_205560, CPAR2_205570, CPAR2_205600,
CPAR2_205780, CPAR2_205900, CPAR2_205960, CPAR2_206000, CPAR2_206170, CPAR2_206390, CPAR2_206470, CPAR2_206540, CPAR2_206560, CPAR2_206570, CPAR2_206600, CPAR2_206630, CPAR2_206660, CPAR2_206730, CPAR2_207100, CPAR2_207120, CPAR2_207380, CPAR2_207480, CPAR2_207520, CPAR2_207600, CPAR2_207680, CPAR2_207750, CPAR2_207790, CPAR2_207810, CPAR2_207860,
CPAR2_208450, CPAR2_208770, CPAR2_208810, CPAR2_208850, CPAR2_208900, CPAR2_208910, CPAR2_209060, CPAR2_209140, CPAR2_209190, CPAR2_209210, CPAR2_209230, CPAR2_209280, CPAR2_209550, CPAR2_209590, CPAR2_209670, CPAR2_209680, CPAR2_209770, CPAR2_209820, CPAR2_209830, CPAR2_209850, CPAR2_209920, CPAR2_209970, CPAR2_210120, CPAR2_210130, CPAR2_210390,
CPAR2_210400, CPAR2_210660, CPAR2_210670, CPAR2_210700, CPAR2_210710, CPAR2_210730, CPAR2_210940, CPAR2_211180, CPAR2_211230, CPAR2_211260, CPAR2_211270, CPAR2_211280, CPAR2_211290, CPAR2_211300, CPAR2_211520, CPAR2_211560, CPAR2_211650, CPAR2_211680, CPAR2_211880, CPAR2_211920, CPAR2_211980, CPAR2_212110, CPAR2_212140, CPAR2_212330, CPAR2_212360,
CPAR2_212440, CPAR2_212450, CPAR2_212490, CPAR2_212520, CPAR2_212720, CPAR2_212780, CPAR2_212850, CPAR2_212880, CPAR2_212900, CPAR2_212925, CPAR2_212930, CPAR2_212960, CPAR2_213050, CPAR2_213060, CPAR2_213070, SOD4, CPAR2_213150, CPAR2_213380, CPAR2_213510, CPAR2_213600, CPAR2_213700, CPAR2_213810, CPAR2_213920, CPAR2_213970, CPAR2_214070,
CPAR2_214080, CPAR2_214150, CPAR2_300020, CPAR2_300140, CPAR2_300280, CPAR2_300400, CPAR2_300510, CPAR2_300520, CPAR2_300570, CPAR2_300580, CPAR2_300600, CPAR2_300610, CPAR2_300620, CPAR2_300670, CPAR2_300840, CPAR2_301000, CPAR2_301130, CPAR2_301220, CPAR2_301260, CPAR2_301440, CPAR2_301450, CPAR2_301610, CPAR2_301640, CPAR2_301750, CPAR2_301880,
CPAR2_301940, CPAR2_302130, CPAR2_302200, CPAR2_302230, CPAR2_302250, CPAR2_302280, CPAR2_302310, CPAR2_302610, CPAR2_302730, CPAR2_302760, CPAR2_302770, CPAR2_302780, CPAR2_302880, CPAR2_302890, CPAR2_302960, CPAR2_302980, CPAR2_302990, CPAR2_303000, CPAR2_303010, CPAR2_303380, TAC1, CPAR2_303910, CPAR2_304160, CPAR2_304330, CPAR2_400050,
CPAR2_400095, CPAR2_400140, CPAR2_400230, CPAR2_400240, CPAR2_400250, CPAR2_400270, CPAR2_400410, CPAR2_400420, CPAR2_400440, CPAR2_400450, CPAR2_400510, CPAR2_400560, CPAR2_400630, CPAR2_400680, CPAR2_400740, CPAR2_400770, CRH11, CPAR2_400870, CPAR2_400990, CPAR2_401110, CPAR2_401330, CPAR2_401370, CPAR2_401460, CPAR2_401580, CPAR2_401590,
CPAR2_401930, CPAR2_402020, CPAR2_402270, CPAR2_402280, CPAR2_402710, CPAR2_402730, CPAR2_402760, CPAR2_403190, CPAR2_403210, CPAR2_403470, CPAR2_403560, CPAR2_403610, CPAR2_403770, CPAR2_403820, CPAR2_403880, CPAR2_403900, CPAR2_403910, CPAR2_403920, CPAR2_403960, CPAR2_404060, CPAR2_404070, CPAR2_404080, CPAR2_404120, CPAR2_404500, CPAR2_404750,
CPAR2_404830, CPAR2_404920, CPAR2_405000, CPAR2_405140, CPAR2_405150, CPAR2_405180, CPAR2_405190, CPAR2_405470, CPAR2_405480, CPAR2_405520, CPAR2_405640, CPAR2_405650, CPAR2_405740, CPAR2_405750, CPAR2_405780, CPAR2_405960, CPAR2_406090, CPAR2_406160, CPAR2_406210, CPAR2_406400, CPAR2_406550, CPAR2_406770, CPAR2_406790, CPAR2_406800, CPAR2_406810,
CPAR2_406820, CPAR2_406830, CPAR2_406910, CPAR2_406950, CPAR2_407030, CPAR2_407100, CPAR2_407190, CPAR2_407390, CPAR2_407450, CPAR2_407460, CPAR2_407610, CPAR2_407730, CPAR2_407780, CPAR2_407790, CPAR2_407870, CPAR2_407910, CPAR2_407970, CPAR2_407990, CPAR2_500320, CPAR2_500330, CPAR2_500350, CPAR2_500380, CPAR2_500520, CPAR2_500640, CPAR2_500650,
CPAR2_500680, CPAR2_500680.1, CPAR2_500780, CPAR2_500880, CPAR2_500900, SAP10, CPAR2_501010, CPAR2_501070, CPAR2_501460, CPAR2_501840, CPAR2_502040, CPAR2_502080, CHT22, CPAR2_502310, CPAR2_502460, CPAR2_502570, CPAR2_502660, CPAR2_502730, CPAR2_502850, CPAR2_502870, CPAR2_502930, CPAR2_502940, CPAR2_502990, CPAR2_503040, CPAR2_503050,
CPAR2_503250, CPAR2_503420, CPAR2_503590, CPAR2_503690, CPAR2_503800, CPAR2_503840, CPAR2_503860, CPAR2_503940, CPAR2_504090, CPAR2_504210, CPAR2_600080, CPAR2_600090, CPAR2_600150, CPAR2_600160, CPAR2_600210, CPAR2_600660, CPAR2_600850, CPAR2_600860, CPAR2_600870, CPAR2_600930, CPAR2_600940, CPAR2_601120, CPAR2_601150, CPAR2_601160, CPAR2_601180,
CPAR2_601230, CPAR2_601270, CPAR2_601490, CPAR2_601520, CPAR2_601530, CPAR2_601540, CPAR2_601720, CPAR2_601800, CPAR2_601820, CPAR2_601850, CPAR2_601930, CPAR2_602000, CPAR2_602010, CPAR2_602030, CPAR2_602060, CPAR2_602135, CPAR2_602240, CPAR2_602280, CPAR2_602330, CPAR2_602390, CPAR2_602540, CPAR2_602740, CPAR2_602760, CPAR2_602800, CPAR2_602880,
CPAR2_602900, CPAR2_602940, MDR1B, CPAR2_603020, CPAR2_603040, CPAR2_603050, CPAR2_603120, CPAR2_603150, CPAR2_603250, CPAR2_603300, CPAR2_603350, CPAR2_603390, CPAR2_603400, CPAR2_603760, CPAR2_603790, CPAR2_700020, CPAR2_700030, CPAR2_700040, CPAR2_700050, CPAR2_700060, CPAR2_700070, CPAR2_700080, CPAR2_700120, CPAR2_700130, CPAR2_700140,
CPAR2_700150, CPAR2_700160, CPAR2_700170, CPAR2_700180, CPAR2_700190, CPAR2_700200, CPAR2_700210, CPAR2_700220, CPAR2_700230, CPAR2_700240, CPAR2_700250, CPAR2_700260, CPAR2_700270, CPAR2_700280, CPAR2_700290, CPAR2_700300, CPAR2_700310, CPAR2_700320, CPAR2_700330, CPAR2_700340, CPAR2_700360, CPAR2_700370, CPAR2_700380, CPAR2_700390, CPAR2_700410,
CPAR2_700430, CPAR2_700440, CPAR2_700450, CPAR2_700460, CPAR2_700470, CPAR2_700480, CPAR2_700490, CPAR2_700500, CPAR2_700520, CPAR2_700530, CPAR2_700540, CPAR2_700550, CPAR2_700560, CPAR2_700580, CPAR2_700590, CPAR2_700600, CPAR2_700610, CPAR2_700620, CPAR2_700630, CPAR2_700670, CPAR2_700680, CPAR2_700690, CPAR2_700700, CPAR2_700710, CPAR2_700720,
CPAR2_700730, CPAR2_700740, CPAR2_700750, CPAR2_700760, CPAR2_700770, CPAR2_700780, CPAR2_700790, CPAR2_700840, CPAR2_700850, CPAR2_700860, CPAR2_700880, CPAR2_700890, CPAR2_700900, CPAR2_700910, CPAR2_700920, CPAR2_700930, CPAR2_700950, CPAR2_700960, CPAR2_700970, CPAR2_700980, CPAR2_700990, CPAR2_701000, CPAR2_701010, CPAR2_701020, CPAR2_701030,
CPAR2_701040, CPAR2_701050, CPAR2_701060, CPAR2_701070, CPAR2_701080, CPAR2_701090, CPAR2_701100, CPAR2_701110, CPAR2_701120, CPAR2_701130, CPAR2_701150, CPAR2_701160, CPAR2_701170, CPAR2_701180, CPAR2_701190, CPAR2_701200, CPAR2_701210, CPAR2_701220, CPAR2_701230, CPAR2_701240, CPAR2_701250, CPAR2_701260, CPAR2_701270, CPAR2_701280, CPAR2_701310,
CPAR2_701320, CPAR2_701330, CPAR2_701340, CPAR2_701350, CPAR2_701360, CPAR2_701370, CPAR2_701380, CPAR2_701390, CPAR2_701400, CPAR2_701410, CPAR2_701420, CPAR2_701430, CPAR2_701440, CPAR2_701460, CPAR2_701480, CPAR2_701490, CPAR2_701510, CPAR2_701530, CPAR2_701540, CPAR2_701590, CPAR2_701630, CPAR2_701640, CPAR2_701650, CPAR2_701660, CPAR2_701670,
CPAR2_701680, CPAR2_701700, CPAR2_701710, CPAR2_701720, CPAR2_701740, CPAR2_701750, CPAR2_701760, CPAR2_701770, CPAR2_701780, CPAR2_701790, CPAR2_701800, CPAR2_701820, CPAR2_701830, CPAR2_701840, CPAR2_701860, CPAR2_701870, CPAR2_701890, CPAR2_701900, CPAR2_701910, CPAR2_701920, CPAR2_701930, CPAR2_701940, CPAR2_701950, CPAR2_701960, CPAR2_701970,
CPAR2_701980, CPAR2_701990, CPAR2_702000, CPAR2_702010, CPAR2_702020, CPAR2_702030, CPAR2_702050, CPAR2_702060, CPAR2_702070, CPAR2_702080, CPAR2_702090, CPAR2_702100, CPAR2_702110, CPAR2_702120, CPAR2_702130, CPAR2_702140, CPAR2_702150, CPAR2_702160, CPAR2_702170, CPAR2_702180, CPAR2_702190, CPAR2_702200, CPAR2_702210, CPAR2_702220, CPAR2_702230,
CPAR2_702240, CPAR2_702250, CPAR2_702280, CPAR2_702290, CPAR2_702300, CPAR2_702310, CPAR2_702320, CPAR2_702330, CPAR2_702340, CPAR2_702350, CPAR2_702360, CPAR2_702370, CPAR2_702380, CPAR2_702390, CPAR2_702410, CPAR2_702420, CPAR2_702430, CPAR2_702440, CPAR2_702450, CPAR2_702460, CPAR2_702470, CPAR2_702480, CPAR2_702490, CPAR2_702500, CPAR2_702510,
CPAR2_702520, CPAR2_702530, CPAR2_702550, CPAR2_702580, CPAR2_702620, CPAR2_702630, CPAR2_702640, CPAR2_702650, CPAR2_702670, CPAR2_702680, CPAR2_702690, CPAR2_702700, CPAR2_702710, SAP92, SAP91, CPAR2_702740, CPAR2_702750, CPAR2_702760, CPAR2_702770, CPAR2_702780, CPAR2_702790, CPAR2_702800, CPAR2_702810, CPAR2_702820, CPAR2_702830,
CPAR2_702840, CPAR2_702850, CPAR2_702860, CPAR2_702870, CPAR2_702880, CPAR2_702890, CPAR2_702900, CPAR2_702910, CPAR2_702920, CPAR2_702930, CPAR2_702940, CPAR2_702950, CPAR2_702960, CPAR2_702970, CPAR2_702980, CPAR2_702990, CPAR2_703000, CPAR2_703010, CPAR2_703020, CPAR2_703040, CPAR2_703050, CPAR2_703060, CPAR2_703070, CPAR2_703080, CPAR2_703100,
CPAR2_703110, CPAR2_703120, CPAR2_703130, CPAR2_703140, CPAR2_703150, CPAR2_703160, CPAR2_703180, CPAR2_703210, CPAR2_703230, CPAR2_703240, CPAR2_703250, CPAR2_703260, CPAR2_703270, CPAR2_703280, CPAR2_703290, CPAR2_703300, CPAR2_703310, CPAR2_703330, CPAR2_703340, CPAR2_703350, CPAR2_703380, CPAR2_703390, CPAR2_703400, CPAR2_703410, CPAR2_703420,
CPAR2_703430, CPAR2_703440, CPAR2_703450, CPAR2_703460, CPAR2_703480, CPAR2_703510, CPAR2_703520, CPAR2_703530, CPAR2_703540, CPAR2_703550, CPAR2_703560, CPAR2_703570, CPAR2_703580, CPAR2_703590, CPAR2_703600, CPAR2_703630, CPAR2_703640, CPAR2_703670, CPAR2_703680, CPAR2_703690, CPAR2_703700, CPAR2_703710, CPAR2_703730, CPAR2_703740, CPAR2_703750,
CPAR2_703760, CPAR2_703770, CPAR2_703780, CPAR2_703790, CPAR2_703800, CPAR2_703830, CPAR2_703840, CPAR2_703860, CPAR2_703870, CPAR2_703880, CPAR2_703920, CPAR2_703930, CPAR2_703940, CPAR2_703950, CPAR2_703960, CPAR2_703980, CPAR2_704000, CPAR2_704020, CPAR2_704030, CPAR2_704050, CPAR2_704060, CPAR2_704070, CPAR2_704080, CPAR2_704100, CPAR2_704120,
CPAR2_704130, CPAR2_704170, CPAR2_704180, CPAR2_704190, CPAR2_704200, CPAR2_704210, CPAR2_704220, CPAR2_704230, CPAR2_704240, CPAR2_704250, CPAR2_704260, CPAR2_704270, CPAR2_704280, CPAR2_704290, CPAR2_704300, CPAR2_704310, HBT1, CPAR2_704370, CPAR2_800020, CPAR2_800150, CPAR2_800180, CPAR2_800270, CPAR2_800330, CPAR2_800410, CPAR2_800470,
CPAR2_800480, CPAR2_800510, CPAR2_800520, CPAR2_800630, CPAR2_800690, CPAR2_800870, CPAR2_800920, CPAR2_800950, CPAR2_801040, CPAR2_801170, CPAR2_801200, CPAR2_801310, CPAR2_801320, CPAR2_801520, CPAR2_801710, CPAR2_801720, CPAR2_801735, CPAR2_801770, CPAR2_801800, CPAR2_801840, CPAR2_802030, CPAR2_802070, CPAR2_802220, CPAR2_802310, CPAR2_802350,
CPAR2_802510, CPAR2_802520, CPAR2_802980, CPAR2_803090, CPAR2_803110, CPAR2_803380, CPAR2_803490, CPAR2_803850, CPAR2_804050, CPAR2_804220, CPAR2_804230, CPAR2_804460, CPAR2_804520, CPAR2_804560, CPAR2_804570, CPAR2_804850, CPAR2_804980, CPAR2_804990, CPAR2_805010, CPAR2_805060, CPAR2_805070, CPAR2_805630, CPAR2_805700, CPAR2_805790, CPAR2_805800,
CPAR2_805810, CPAR2_805830, CPAR2_805920, CPAR2_806040, CPAR2_806140, CPAR2_806310, CPAR2_806420, CPAR2_806540, CPAR2_806550, CPAR2_806620, CPAR2_806660, CPAR2_806720, CPAR2_806730, CPAR2_806780, CPAR2_806830, CPAR2_806880, CPAR2_806920, CPAR2_806940, CPAR2_806960, CPAR2_807000, CPAR2_807040, CPAR2_807110, CPAR2_807120, CPAR2_807200, CPAR2_807300,
CPAR2_807390, CPAR2_807520, CPAR2_807530, CPAR2_807600, CPAR2_807700, CPAR2_807710, CPAR2_807720, CPAR2_807950, CPAR2_808070, CPAR2_808310, CPAR2_808320, CPAR2_808330, CPAR2_808340, CPAR2_808350, CPAR2_808360, CPAR2_808370, CPAR2_808380, CPAR2_808390, CPAR2_808400, CPAR2_808510, CPAR2_808570, CPAR2_808790, CPAR2_808870, CPAR2_809000, CPR-C1,
CUP9, DAG7, DED81, FAV1, FAV2, FAV3, FPH1, GAD1, GAT1, GCV1, GDX1, GLK1, HGT10, HIS7, ICL1, KRE1, LIP1, MLS1, MRPL4, PCL1, PCL5, PGA23, PGA30, PGA6, PGA62,
PIF1, PLB3, RHD3, RTA3, SAP7, SAPP3, SFC1, TNA1, XOG1, tI(UAU)1, ITS1, ITS2

RNA-seq analysis - WT vs TF Deletion (indirect evidence; PMID 30404939). Strain CLIB214. Condition: Grown overnight in YPD, inoculated in 60 ml YPD to an A600 of 0.2, and incubated at 30°C with shaking until A600 of 0.6 was reached. Fifteen milliliters of this culture was then supplemented with 5 mM DTT and incubated for 1 h at 30°C.Transcription factor gene deletion. Genes negatively regulated (1183):
18S-rRNA, ACB1, ACO1, ALD5, AOX2, ARG1, ARO2, BAT22, CIT1, COX4, CPA1, CPAR2_100040, CPAR2_100080, CPAR2_100090, CPAR2_100100, CPAR2_100160, CPAR2_100220, CPAR2_100290, CPAR2_100390, CPAR2_100440, CPAR2_100530, CPAR2_100770, CPAR2_100820, CPAR2_100830, CPAR2_100840,
CPAR2_100890, CPAR2_100920, CPAR2_100940, CPAR2_100970, CPAR2_101060, CPAR2_101070, CPAR2_101160, CPAR2_101170, CPAR2_101260, CPAR2_101310, CPAR2_101320, CPAR2_101360, CPAR2_101400, CPAR2_101480, CPAR2_101510, CPAR2_101670, CPAR2_101790, CPAR2_101810, CPAR2_101860, CPAR2_101870, CPAR2_102120, CPAR2_102150, CPAR2_102200, CPAR2_102330, CPAR2_102340,
CPAR2_102400, CPAR2_102470, CPAR2_102550, CPAR2_102560, CPAR2_102590, CPAR2_102600, CPAR2_102620, CPAR2_102640, CPAR2_102760, CPAR2_102770, CPAR2_102780, CPAR2_102830, CPAR2_102890, CPAR2_103180, CPAR2_103300, CPAR2_103310, CPAR2_103330, CPAR2_103390, CPAR2_103400, CPAR2_103450, CPAR2_103650, CPAR2_103660, CPAR2_103800, CPAR2_103840, CPAR2_103940,
CPAR2_104080, CPAR2_104130, CPAR2_104150, CPAR2_104290, CPAR2_104320, CPAR2_104360, CPAR2_104450, CPAR2_104460, CPAR2_104510, CPAR2_104530, CPAR2_104540, CPAR2_104560, CPAR2_104630, CPAR2_104640, CPAR2_104650, CPAR2_104730, CPAR2_104920, CPAR2_104980, CPAR2_105200, CPAR2_105330, CPAR2_105380, CPAR2_105500, CPAR2_105750, CPAR2_105760, CPAR2_106070,
CPAR2_106080, CPAR2_106110, CPAR2_106210, CPAR2_106260, CPAR2_106280, CPAR2_106450, CPAR2_106600, CPAR2_106790, CPAR2_106800, CPAR2_106840, SSA2, CPAR2_107140, CPAR2_107200, CPAR2_107230, CPAR2_107250, CPAR2_107300, CPAR2_107310, CPAR2_107350, CPAR2_107380, CPAR2_107450, CPAR2_107460, CPAR2_107500, CPAR2_107540, CPAR2_107570, CPAR2_107580,
CPAR2_107640, CPAR2_107660, CPAR2_107690, CPAR2_107760, CPAR2_107960, CPAR2_108060, CPAR2_108150, CPAR2_108210, CPAR2_108220, CPAR2_108230, CPAR2_108320, CPAR2_108330, CPAR2_108340, CPAR2_108370, CPAR2_108460, CPAR2_108570, CPAR2_108610, CPAR2_108620, CPAR2_108700, CPAR2_108720, CPAR2_108770, CPAR2_108915, CPAR2_109210, CPAR2_109220, CPAR2_109260,
CPAR2_109270, CPAR2_109280, CPAR2_109310, CPAR2_109380, CPAR2_109400, CPAR2_109460, CPAR2_109560, CPAR2_109590, CPAR2_109750, CPAR2_109770, CPAR2_109780, CPAR2_109910, CPAR2_110020, CPAR2_110060, CPAR2_110300, CPAR2_110320, CPAR2_110390, CPAR2_110400, CPAR2_110420, CPAR2_110430, CPAR2_200120, CPAR2_200290, CPAR2_200520, CPAR2_200560, CPAR2_200570,
CPAR2_200580, CPAR2_200610, CPAR2_200650, CPAR2_200890, CPAR2_200970, CPAR2_200980, CPAR2_200990, CPAR2_201000, CPAR2_201010, CPAR2_201020, CPAR2_201040, CPAR2_201110, CPAR2_201160, CPAR2_201170, CPAR2_201190, CPAR2_201200, CPAR2_201210, CPAR2_201240, CPAR2_201280, CPAR2_201370, CPAR2_201410, CPAR2_201430, CPAR2_201470, CPAR2_201500, CPAR2_201540,
CPAR2_201900, CPAR2_201980, CPAR2_202030, CPAR2_202090, CPAR2_202110, CPAR2_202140, CPAR2_202230, CPAR2_202270, CPAR2_202280, CPAR2_202420, CPAR2_202460, CPAR2_202490, CPAR2_202580, CPAR2_202600, CPAR2_202860, CPAR2_202900, CPAR2_202920, CPAR2_202940, CPAR2_203030, CPAR2_203050, CPAR2_203300, CPAR2_203440, CPAR2_203450, GND1, CPAR2_203550,
CPAR2_203580, CPAR2_203620, CPAR2_203640, CPAR2_203710, CPAR2_203940, CPAR2_204020, CPAR2_204090, CPAR2_204100, CPAR2_204110, CPAR2_204160, CPAR2_204290, CPAR2_204330, CPAR2_204340, CPAR2_204350, CPAR2_204390, CPAR2_204400, CPAR2_204420, CPAR2_204440, CPAR2_204450, CPAR2_204460, CPAR2_204510, CPAR2_204550, CPAR2_204580, CPAR2_204600, CPAR2_204610,
CPAR2_204670, CPAR2_204890, CPAR2_204970, CPAR2_205020, CPAR2_205280, CPAR2_205290, CPAR2_205350, CPAR2_205500, CPAR2_205600, CPAR2_205680, CPAR2_205690, CPAR2_205720, CPAR2_205730, CPAR2_205780, CPAR2_205930, CPAR2_205980, CPAR2_206170, CPAR2_206290, CPAR2_206350, CPAR2_206540, CPAR2_206550, CPAR2_206560, CPAR2_206620, CPAR2_206630, CPAR2_206810,
CPAR2_206840, CPAR2_206850, CPAR2_206920, CPAR2_207000, CPAR2_207090, CPAR2_207120, CPAR2_207130, CPAR2_207300, CPAR2_207340, CPAR2_207380, CPAR2_207480, CPAR2_207520, CPAR2_207590, CPAR2_207600, CPAR2_207670, CPAR2_207740, CPAR2_207750, CPAR2_207790, CPAR2_207810, CPAR2_207860, CPAR2_207870, CPAR2_208330, CPAR2_208360, CPAR2_208490, CPAR2_208510,
CPAR2_208520, CPAR2_208530, CPAR2_208740, CPAR2_208810, CPAR2_208850, CPAR2_208870, CPAR2_208910, CPAR2_208940, CPAR2_209210, CPAR2_209280, CPAR2_209300, CPAR2_209470, CPAR2_209510, CPAR2_209550, CPAR2_209570, CPAR2_209580, CPAR2_209680, CPAR2_209820, CPAR2_209830, CPAR2_209870, CPAR2_209930, CPAR2_210060, CPAR2_210070, CPAR2_210080, CPAR2_210110,
CPAR2_210120, CPAR2_210130, CPAR2_210340, CPAR2_210350, CPAR2_210360, CPAR2_210420, CPAR2_210450, CPAR2_210660, CPAR2_210700, CPAR2_210730, CPAR2_210820, CPAR2_210880, CPAR2_211000, CPAR2_211020, CPAR2_211180, CPAR2_211230, CPAR2_211260, CPAR2_211280, CPAR2_211420, CPAR2_211490, CPAR2_211560, CPAR2_211680, CPAR2_211700, CPAR2_211780, CPAR2_211980,
CPAR2_212140, CPAR2_212180, CPAR2_212190, CPAR2_212360, CPAR2_212440, CPAR2_212450, CPAR2_212490, CPAR2_212520, CPAR2_212720, CPAR2_212780, CPAR2_212850, CPAR2_212880, CPAR2_212930, OCT1, CPAR2_213050, CPAR2_213060, CPAR2_213070, SOD4, CPAR2_213170, CPAR2_213180, CPAR2_213240, CPAR2_213380, CPAR2_213510, CPAR2_213600, CPAR2_213840,
CPAR2_213850, CPAR2_214080, CPAR2_214110, CPAR2_214120, CPAR2_214130, CPAR2_214150, CPAR2_300020, CSA1, CPAR2_300130, CPAR2_300160, CPAR2_300280, CPAR2_300510, CPAR2_300520, CPAR2_300550, CPAR2_300570, CPAR2_300590, CPAR2_300600, CPAR2_300610, CPAR2_300640, CPAR2_300680, CPAR2_300750, CPAR2_300770, CPAR2_300790, CPAR2_300960, CPAR2_301000,
CPAR2_301130, CPAR2_301150, CPAR2_301160, CPAR2_301450, SSR1, CPAR2_301610, CPAR2_301620, CPAR2_301660, CPAR2_301870, CPAR2_301880, CPAR2_301940, CPAR2_302230, CPAR2_302250, CPAR2_302280, CPAR2_302510, CPAR2_302620, CPAR2_302730, CPAR2_302760, CPAR2_302790, CPAR2_302890, CPAR2_302910, CPAR2_303010, CPAR2_303070, CPAR2_303140, CPAR2_303330,
CPAR2_303400, TAC1, CPAR2_303520, CPAR2_303530, CPAR2_303650, CPAR2_303690, CPAR2_303910, CPAR2_303970, CPAR2_304060, CPAR2_304080, CPAR2_304110, CPAR2_304150, CPAR2_304160, CPAR2_400130, CPAR2_400140, CPAR2_400190, CPAR2_400290, CPAR2_400300, CPAR2_400410, CPAR2_400420, CPAR2_400440, CPAR2_400450, CPAR2_400470, CPAR2_400510, CPAR2_400740,
CRH11, CPAR2_400880, CPAR2_400990, CPAR2_401110, CPAR2_401180, CPAR2_401290, CPAR2_401300, CPAR2_401320, CPAR2_401330, CPAR2_401370, CPAR2_401390, CPAR2_401450, CPAR2_401460, CPAR2_401580, CPAR2_401760, CPAR2_401770, CPAR2_401830, CPAR2_401840, CPAR2_401900, CPAR2_401930, CPAR2_402020, CPAR2_402080, CPAR2_402120, CPAR2_402200, CPAR2_402210,
CPAR2_402220, CPAR2_402270, CPAR2_402530, CPAR2_402640, CPAR2_402650, CPAR2_402690, CPAR2_402770, CPAR2_402830, CPAR2_403150, CPAR2_403160, CPAR2_403190, CPAR2_403210, CPAR2_403430, CPAR2_403450, CPAR2_403500, CPAR2_403540, CPAR2_403550, CPAR2_403670, CPAR2_403770, CPAR2_403820, CPAR2_403850, CPAR2_403880, CPAR2_403910, CPAR2_404070, CPAR2_404080,
CPAR2_404090, CPAR2_404100, CPAR2_404120, CPAR2_404190, CPAR2_404500, CPAR2_404660, CPAR2_405030, CPAR2_405070, CPAR2_405150, CPAR2_405180, CPAR2_405270, CPAR2_405350, CPAR2_405430, CPAR2_405470, CPAR2_405610, CPAR2_405640, CPAR2_405650, CPAR2_405740, CPAR2_405750, CPAR2_405780, CPAR2_406100, CPAR2_406160, CPAR2_406210, CPAR2_406220, CPAR2_406390,
CPAR2_406400, CPAR2_406510, CPAR2_406550, CPAR2_406700, CPAR2_406810, CPAR2_406820, CPAR2_406830, CPAR2_406910, CPAR2_406950, CPAR2_407100, CPAR2_407390, CPAR2_407450, CPAR2_407490, CPAR2_407790, CPAR2_407870, CPAR2_407910, CPAR2_407970, CPAR2_500070, CPAR2_500150, CPAR2_500310, CPAR2_500390, CPAR2_500480, CPAR2_500520, CPAR2_500550, CPAR2_500650,
CPAR2_500680.1, CPAR2_500690, CPAR2_500760, CPAR2_500780, CPAR2_500850, CPAR2_500870, SAP10, CPAR2_501030, CPAR2_501070, CPAR2_501180, CPAR2_501260, CPAR2_501270, CPAR2_501280, CPAR2_501570, CPAR2_501610, CPAR2_501760, CPAR2_501780, CPAR2_502000, CHT22, CHT21, CPAR2_502220, CPAR2_502310, CPAR2_502430, CPAR2_502450, CPAR2_502460,
CPAR2_502470, CPAR2_502490, CPAR2_502730, CPAR2_502800, CPAR2_502850, CPAR2_502870, CPAR2_502940, CPAR2_503040, CPAR2_503050, CPAR2_503120, CPAR2_503350, CPAR2_503420, CPAR2_503590, CPAR2_503600, CPAR2_503620, CPAR2_503690, CPAR2_503720, CPAR2_503800, CPAR2_503820, CPAR2_503940, CPAR2_503970, CPAR2_503990, CPAR2_504080, CPAR2_504090, CPAR2_504100,
CPAR2_504110, CPAR2_504140, CPAR2_504220, CPAR2_600090, CPAR2_600160, CPAR2_600170, CPAR2_600210, CPAR2_600250, CPAR2_600270, CPAR2_600310, CPAR2_600400, CPAR2_600510, CPAR2_600790, CPAR2_600870, CPAR2_600910, CPAR2_600940, CPAR2_601160, CPAR2_601180, CPAR2_601190, CPAR2_601220, CPAR2_601230, CPAR2_601260, CPAR2_601270, CPAR2_601280, CPAR2_601490,
CPAR2_601520, CPAR2_601530, CPAR2_601610, CPAR2_601620, CPAR2_601640, CPAR2_601670, CPAR2_601710, CPAR2_601770, CPAR2_601780, CPAR2_601790, CPAR2_601800, CPAR2_601820, CPAR2_601850, CPAR2_601930, CPAR2_601940, CPAR2_602000, CPAR2_602010, CPAR2_602040, CPAR2_602110, CPAR2_602135, CPAR2_602220, CPAR2_602280, CPAR2_602330, CPAR2_602390, CPAR2_602420,
CPAR2_602510, CPAR2_602540, CPAR2_602730, CPAR2_602740, CPAR2_602760, CPAR2_602820, CPAR2_602900, CPAR2_602940, CPAR2_602960, MDR1B, CPAR2_603020, CPAR2_603030, CPAR2_603050, CPAR2_603100, CPAR2_603150, CPAR2_603280, CPAR2_603300, CPAR2_603400, CPAR2_603410, CPAR2_603420, CPAR2_603790, CPAR2_700010, CPAR2_700030, CPAR2_700040, CPAR2_700050,
CPAR2_700060, CPAR2_700080, CPAR2_700120, CPAR2_700130, CPAR2_700140, CPAR2_700150, CPAR2_700160, CPAR2_700170, CPAR2_700180, CPAR2_700190, CPAR2_700200, CPAR2_700210, CPAR2_700220, CPAR2_700230, CPAR2_700240, CPAR2_700250, CPAR2_700260, CPAR2_700270, CPAR2_700280, CPAR2_700290, CPAR2_700300, CPAR2_700310, CPAR2_700320, CPAR2_700330, CPAR2_700340,
CPAR2_700360, CPAR2_700370, CPAR2_700380, CPAR2_700390, CPAR2_700420, CPAR2_700430, CPAR2_700440, CPAR2_700450, CPAR2_700460, CPAR2_700470, CPAR2_700480, CPAR2_700490, CPAR2_700520, CPAR2_700530, CPAR2_700540, CPAR2_700550, CPAR2_700560, CPAR2_700580, CPAR2_700590, CPAR2_700600, CPAR2_700610, CPAR2_700630, CPAR2_700680, CPAR2_700690, CPAR2_700710,
CPAR2_700720, CPAR2_700730, CPAR2_700740, CPAR2_700750, CPAR2_700760, CPAR2_700770, CPAR2_700780, CPAR2_700790, CPAR2_700800, CPAR2_700840, CPAR2_700850, CPAR2_700860, CPAR2_700880, CPAR2_700890, CPAR2_700900, CPAR2_700910, CPAR2_700920, CPAR2_700930, CPAR2_700950, CPAR2_700960, CPAR2_700970, CPAR2_700980, CPAR2_700990, CPAR2_701000, CPAR2_701010,
CPAR2_701020, CPAR2_701030, CPAR2_701040, CPAR2_701050, CPAR2_701060, CPAR2_701070, CPAR2_701080, CPAR2_701090, CPAR2_701100, CPAR2_701110, CPAR2_701120, CPAR2_701130, CPAR2_701150, CPAR2_701160, CPAR2_701190, CPAR2_701200, CPAR2_701220, CPAR2_701230, CPAR2_701240, CPAR2_701250, CPAR2_701260, CPAR2_701280, CPAR2_701290, CPAR2_701300, CPAR2_701310,
CPAR2_701320, CPAR2_701330, CPAR2_701350, CPAR2_701360, CPAR2_701370, CPAR2_701380, CPAR2_701390, CPAR2_701420, CPAR2_701430, CPAR2_701460, CPAR2_701480, CPAR2_701490, CPAR2_701500, CPAR2_701510, CPAR2_701520, CPAR2_701530, CPAR2_701590, CPAR2_701630, CPAR2_701640, CPAR2_701650, CPAR2_701660, CPAR2_701670, CPAR2_701680, CPAR2_701700, CPAR2_701710,
CPAR2_701720, CPAR2_701740, CPAR2_701750, CPAR2_701760, CPAR2_701770, CPAR2_701780, CPAR2_701800, CPAR2_701820, CPAR2_701830, CPAR2_701840, CPAR2_701870, CPAR2_701880, CPAR2_701890, CPAR2_701900, CPAR2_701940, CPAR2_701950, CPAR2_701960, CPAR2_702000, CPAR2_702010, CPAR2_702020, CPAR2_702030, CPAR2_702040, CPAR2_702070, CPAR2_702080, CPAR2_702090,
CPAR2_702100, CPAR2_702110, CPAR2_702120, CPAR2_702130, CPAR2_702160, CPAR2_702170, CPAR2_702180, CPAR2_702190, CPAR2_702200, CPAR2_702220, CPAR2_702230, CPAR2_702240, CPAR2_702250, CPAR2_702260, CPAR2_702280, CPAR2_702290, CPAR2_702320, CPAR2_702340, CPAR2_702350, CPAR2_702360, CPAR2_702370, CPAR2_702380, CPAR2_702390, CPAR2_702410, CPAR2_702420,
CPAR2_702430, CPAR2_702440, CPAR2_702450, CPAR2_702460, CPAR2_702480, CPAR2_702500, CPAR2_702510, CPAR2_702520, CPAR2_702590, CPAR2_702600, CPAR2_702620, CPAR2_702630, CPAR2_702640, CPAR2_702650, CPAR2_702670, CPAR2_702680, CPAR2_702690, CPAR2_702700, CPAR2_702710, SAP92, SAP91, CPAR2_702740, CPAR2_702750, CPAR2_702760, CPAR2_702770,
CPAR2_702780, CPAR2_702790, CPAR2_702800, CPAR2_702830, CPAR2_702850, CPAR2_702860, CPAR2_702890, CPAR2_702900, CPAR2_702910, CPAR2_702920, CPAR2_702930, CPAR2_702940, CPAR2_702960, CPAR2_702970, CPAR2_702980, CPAR2_702990, CPAR2_703010, CPAR2_703020, CPAR2_703030, CPAR2_703040, CPAR2_703050, CPAR2_703060, CPAR2_703080, CPAR2_703100, CPAR2_703110,
CPAR2_703130, CPAR2_703150, CPAR2_703160, CPAR2_703180, CPAR2_703210, CPAR2_703230, CPAR2_703240, CPAR2_703250, CPAR2_703260, CPAR2_703270, CPAR2_703300, CPAR2_703310, CPAR2_703320, CPAR2_703330, CPAR2_703350, CPAR2_703380, CPAR2_703390, CPAR2_703400, CPAR2_703410, CPAR2_703420, CPAR2_703440, CPAR2_703450, CPAR2_703470, CPAR2_703480, CPAR2_703490,
CPAR2_703500, CPAR2_703510, CPAR2_703520, CPAR2_703530, CPAR2_703540, CPAR2_703550, CPAR2_703560, CPAR2_703570, CPAR2_703580, CPAR2_703590, CPAR2_703630, CPAR2_703640, CPAR2_703650, CPAR2_703670, CPAR2_703680, CPAR2_703690, CPAR2_703710, CPAR2_703730, CPAR2_703740, CPAR2_703750, CPAR2_703770, CPAR2_703780, CPAR2_703790, CPAR2_703800, CPAR2_703820,

Systematic name: CPAR2_103720
